Reaction: NADH + H(+) + estrone = 17beta-estradiol + NAD(+)
Mass and charge balanced.
Compounds:
- NADH (MNXM10; chebi:57945), C21H27N7O14P2, charge -2, SMILES NC(=O)C1=CN([C@@H]2O[C@H](COP(=O)([O-])OP(=O)([O-])OC[C@H]3O[C@@H](N4C=NC5=C4N=CN=C5N)[C@H](O)[C@@H]3O)[C@@H](O)[C@H]2O)C=CC1
- H(+) (MNXM1; mnx:PROTON), H, charge 1, SMILES [H+]
- estrone (MNXM734122; chebi:17263), C18H22O2, charge 0, SMILES C[C@]12CC[C@@H]3C4=C(C=C(O)C=C4)CC[C@H]3[C@@H]1CCC2=O
- 17beta-estradiol (MNXM733896; chebi:16469), C18H24O2, charge 0, SMILES C[C@]12CC[C@@H]3C4=CC=C(O)C=C4CC[C@H]3[C@@H]1CC[C@@H]2O
- NAD(+) (MNXM8; chebi:57540), C21H26N7O14P2, charge -1, SMILES NC(=O)C1=CC=C[N+]([C@@H]2O[C@H](COP(=O)([O-])OP(=O)([O-])OC[C@H]3O[C@@H](N4C=NC5=C4N=CN=C5N)[C@H](O)[C@@H]3O)[C@@H](O)[C@H]2O)=C1

The same reaction in each source database:
- BiGG: Nicotinamide adenine dinucleotide + Estradiol c = H+ + Nicotinamide adenine dinucleotide - reduced + Estrone cytosol
- KEGG: Estradiol-17beta + NAD+ <=> Estrone + NADH + H+
- MetaCyc: 17beta-estradiol + NAD+ <=> estrone + NADH + H+
- Rhea: 17beta-estradiol + NAD(+) = estrone + NADH + H(+)
- SABIO-RK: NAD+ + Estradiol-17beta = NADH + H+ + Estrone
- ModelSEED: NAD + Estradiol = NADH + H+ + Estrone
- VMH: h + Nicotinamide adenine dinucleotide - reduced + estrone => Nicotinamide adenine dinucleotide + estradiol

Names: 17-beta-hydroxysteroid dehydrogenase; estradiol-17beta:NAD+ 17-oxidoreductase; Estradiol-17beta:NAD+ 17-oxidoreductase; 17beta,20alpha-hydroxysteroid dehydrogenase; 17beta-HSD; 17beta-estradiol dehydrogenase; 20alpha-hydroxysteroid dehydrogenase; Estradiol 17 beta-dehydrogenase-(NAD); R02352; estradiol 17beta-dehydrogenase; estradiol dehydrogenase; estradiol-17beta:NAD(P)+ 17-oxidoreductase; estrogen 17-oxidoreductase; rxn279_x; rxn279_m; ESTRADIOL-17-BETA-DEHYDROGENASE-RXN.r.metaexp.NAD_NADH; 3beta-(or 20alpha)-hydroxysteroid dehydrogenase; 3alpha-(17beta)-hydroxysteroid dehydrogenase (NAD(+)); 3alpha-hydroxysteroid 3-dehydrogenase; 3(or 17)beta-hydroxysteroid dehydrogenase; 17beta-estradiol 17-dehydrogenase
EC numbers: 1.1.1.210 (3beta-(or 20alpha)-hydroxysteroid dehydrogenase); 1.1.1.239 (3alpha-(17beta)-hydroxysteroid dehydrogenase (NAD(+))); 1.1.1.357 (3alpha-hydroxysteroid 3-dehydrogenase); 1.1.1.51 (3(or 17)beta-hydroxysteroid dehydrogenase); 1.1.1.62 (17beta-estradiol 17-dehydrogenase)
Source identifiers: BiGG HSD17B8r, KEGG R02352, MetaCyc RXN-22013, Rhea 24612, SABIO-RK 2300, ModelSEED rxn01692, ModelSEED rxn32558, ModelSEED rxn32562, ModelSEED rxn36715, VMH HSD17B8r
MetaNetX MNXR145252
